Curated chemical-gene interactions, Comparative Toxicogenomics Database
Organism: Mus musculus

The compound results in increased expression of mRNA:
- Il10, Il12b, Il13, Il1b, Il6, Pla2g4a, Tnf (PMID 29248447)

The compound results in increased phosphorylation of protein:
- Pla2g4a (PMID 29248447)

The compound results in increased expression of protein:
- Ptgs2 (PMID 29248447)

Effects on cell and tissue processes:
- the compound affects arachidonic acid metabolic process, in RAW 264.7 Cells (PMID 29248447)
- Celecoxib inhibits the reaction [the compound results in increased detection of mechanical stimulus involved in sensory perception of pain], in Foot (PMID 33259823)
- the compound results in increased detection of mechanical stimulus involved in sensory perception of pain, in Foot (PMID 33259823)
- Dexamethasone inhibits the reaction [the compound results in increased detection of mechanical stimulus involved in sensory perception of pain], in Foot (PMID 33259823)
- Indomethacin inhibits the reaction [the compound results in increased detection of mechanical stimulus involved in sensory perception of pain], in Foot (PMID 33259823)
- NG-Nitroarginine Methyl Ester inhibits the reaction [the compound results in increased detection of mechanical stimulus involved in sensory perception of pain], in Foot (PMID 33259823)
- zileuton inhibits the reaction [the compound results in increased detection of mechanical stimulus involved in sensory perception of pain], in Foot (PMID 33259823)
- the compound results in increased envenomation resulting in blood vessel extracellular matrix damage, causing hemorrhagic damage in another organism, in Skin, Blood Vessels (PMID 32841740)
- the compound results in decreased hemostasis, in Blood Vessels (PMID 32841740)
- the compound results in increased leukocyte migration involved in inflammatory response, in Peritoneal Cavity (PMID 29248447)
- the compound results in increased positive regulation of metallopeptidase activity, in Blood Vessels (PMID 32841740)

Compound: Crotalid Venoms (MeSH D003435)
